Ondansetron
Mustela putorius furo, Comparative Toxicogenomics Database, MeSH D017294

Interactions in context:
- Ondansetron binds to and results in decreased activity of HTR3A protein (PMID 10884508)
